# YybA regulon

Organism: Bacillus licheniformis DSM 13
Source: RegPrecise 3
Regulator type: Transcription factor
Regulation mode: repressor
Size: 4 genes in 2 operons
Method: comparative genomics reconstruction; positions are relative to the first gene's start codon

Regulated operons:
- yybA-paiA-paiB. Sites: TTTTTATTGCAAATGCAACAATAT at -89 (score 6.8); ATTATATTGCATTTGCAACAAAAA at -42 (score 6.9). Genes: yybA (BLi00581): Transcriptional regulator, MarR family; paiA (BLi00582): N1-spermidine/spermine acetyltransferase; paiB (BLi00583): Putative FMN-binding protein.
- yyaS. Sites: TTTTTGTTGCAAATGCAATATAAT at -92 (score 6.9); ATATTGTTGCATTTGCAATAAAAA at -45 (score 6.8). Genes: yyaS (BLi00580): Putative integral inner membrane protein.

Biological process: Polyamine homeostasis
Regulator family: MarR
Regulator locus tag: BLi00581
Regulog: YybA - Bacillales
